Reaction: neoabietadiene-diol + NADP(+) = crocetin dialdehyde + NADPH
Not balanced or not checked.
Compounds:
- neoabietadiene-diol (MNXM12440; metacycM:CPD-8710), C20H32O2, charge 0, SMILES CC(C)=C1C=C2CCC3[C@](C)(C(O)O)CCC[C@]3(C)[C@H]2CC1
- NADP(+) (MNXM5; chebi:58349), C21H25N7O17P3, charge -3, SMILES NC(=O)C1=CC=C[N+]([C@@H]2O[C@H](COP(=O)([O-])OP(=O)([O-])OC[C@H]3O[C@@H](N4C=NC5=C4N=CN=C5N)[C@H](OP(=O)([O-])[O-])[C@@H]3O)[C@@H](O)[C@H]2O)=C1
- crocetin dialdehyde (MNXM4535; chebi:53166), C20H24O2, charge 0, SMILES C/C(C=O)=C\C=C\C(C)=C\C=C\C=C(C)\C=C\C=C(/C)C=O
- NADPH (MNXM738702; chebi:57783), C21H26N7O17P3, charge -4, SMILES NC(=O)C1=CN([C@@H]2O[C@H](COP(=O)([O-])OP(=O)([O-])OC[C@H]3O[C@@H](N4C=NC5=C4N=CN=C5N)[C@H](OP(=O)([O-])[O-])[C@@H]3O)[C@@H](O)[C@H]2O)C=CC1

The same reaction in each source database:
- ModelSEED: NADP + neoabietadiene-diol = NADPH + 7 H+ + Crocetin dialdehyde

Names: alcohol dehydrogenase [NAD(P)+]; ALCOHOL-DEHYDROGENASE-NADP+-RXN.c.metaexp.CPD-8660_CPD-8710_NADP_NADPH; alcohol dehydrogenase [NAD(P)]; alcohol:NAD(P)+ oxidoreductase; aldehyde reductase (NADPH/NADH); retinal reductase; alcohol dehydrogenase [NAD(P)(+)]
EC numbers: 1.1.1.71 (alcohol dehydrogenase [NAD(P)(+)])
Source identifiers: ModelSEED rxn36216
MetaNetX MNXR181542
